Organism: Homo sapiens
Source: DisGeNet, disease

Members (3):
ETFA, ETFB, ETFDH

Category: GLUTARIC ACIDEMIA IIB